Pathway: (R)-pantothenate biosynthesis
Organism: Buchnera aphidicola subsp. Acyrthosiphon pisum (strain 5A)

Class: Cofactor biosynthesis

Sub-pathway: (R)-pantoate from 3-methyl-2-oxobutanoate
Step 1 of 2: 3-methyl-2-oxobutanoate hydroxymethyltransferase, gene panB (BUAP5A_194), UniProt B8D8Z6, EC 2.1.2.11
  (6R)-5,10-methylene-5,6,7,8-tetrahydrofolate + 3-methyl-2-oxobutanoate + H2O = 2-dehydropantoate + (6S)-5,6,7,8-tetrahydrofolate [RHEA:11824]
  Cofactors: Mg(2+)
  Location: Cytoplasm
  Function: Catalyzes the reversible reaction in which hydroxymethyl group from 5,10-methylenetetrahydrofolate is transferred onto alpha-ketoisovalerate to form ketopantoate.
  Evidence for the pathway: by sequence model

Sub-pathway: (R)-pantothenate from (R)-pantoate and beta-alanine
Step 1 of 1: Pantothenate synthetase, gene panC (BUAP5A_193), UniProt B8D8Z5, EC 6.3.2.1
  (R)-pantoate + beta-alanine + ATP = (R)-pantothenate + AMP + diphosphate + H(+) [RHEA:10912]
  Location: Cytoplasm
  Function: Catalyzes the condensation of pantoate with beta-alanine in an ATP-dependent reaction via a pantoyl-adenylate intermediate.
  Evidence for the pathway: by sequence model
